glycocholate (Homo sapiens): relations recorded in Recon X
The pairs below are inferred automatically from reactions and complexes. Any citations are for those, not for the pair itself.

glycocholate is produced from choloyl-CoA(4-) [PMID 2037576, 3741411, 6884990, 8034703, 10884298, 11980911 and 5 more]; glycine [PMID 3741411, 6884990, 10884298, 12239217, 12543708, 15026425].
glycocholate is used to produce choloyl-CoA(4-) [PMID 3741411, 6884990, 10884298, 12239217, 12543708, 15026425]; glycine [PMID 3741411, 6884990, 10884298, 12239217, 12543708, 15026425].
glycocholate reacts with coenzyme A(4-) [PMID 3741411, 6884990, 10884298, 12239217, 12543708, 15026425]; pectin [PMID 9808647, 12537466, 16925468].